# Methocarbamol Predicted Metabolism Pathway (SMP0174712)

Organism: Homo sapiens
Category: Metabolic

## Description
Metabolites of Methocarbamol are predicted with biotransformer.

## Proteins
Cytochrome P450 3A4 (CYP3A4, P08684)

## Compounds and other labels in the diagram
Liver; Methocarbamol

## References
PMID 35536252, PMID 11181494, PMID 3460094, PMID 3267210